N-acetylasparagine
Salmo salar, Comparative Toxicogenomics Database, MeSH C026988

Effects on cell and tissue processes:
- [Dichlorodiphenyl Dichloroethylene affects regulation of cellular amino acid metabolic process] which results in decreased abundance of N-acetylasparagine, in Hepatocytes, Cells, Cultured (PMID 29148584)
